Relations of Homo sapiens 3-methylbut-2-enoyl-CoA(4-) in Recon X, through Pathway Commons
The pairs below are inferred automatically from reactions and complexes. Any citations are for those, not for the pair itself.

3-methylbut-2-enoyl-CoA(4-) is produced from FAD [PMID 9214289]; coenzyme A(4-) [PMID 657530, 11406611]; coenzyme Q10 [PMID 3597357, 9214289]; isovaleryl-CoA(4-) [PMID 3597357, 6928646, 9214289]; trans-3-methylglutaconyl-CoA(5-) [PMID 11181649, 11406611].
3-methylbut-2-enoyl-CoA(4-) is used to produce 3-hydroxyisovaleryl-CoA; coenzyme A(4-) [PMID 657530, 11406611]; coenzyme Q10 [PMID 3597357, 9214289]; isovaleryl-CoA(4-) [PMID 3597357, 9214289]; trans-3-methylglutaconyl-CoA(5-) [PMID 11181649, 11406611].
3-methylbut-2-enoyl-CoA(4-) reacts with glycine [PMID 657530, 11406611]; hydrogencarbonate [PMID 7356336, 11181649, 11406611, 16023992]; ubiquinol-10 [PMID 3597357, 9214289].